Complex: PHO transcriptional repressor complex, PHOL variant
Organism: Drosophila melanogaster
Complex Portal accession: CPX-7942
Also called: Pho-Repressive Complex; PhoRC-L complex
Assembly: Heterodimer

Polycomb group protein complex which binds Polycomb Response Elements (PREs) in the promoters of specific genes, for example HOX genes, and represses transcription. Recruits additional proteins to form higher-order polycomb repressive complexes.

Properties: The Pho spacer as a novel interacting motif formed by two anti-parallel beta strands connected by a short beta hairpin that tightly binds to a hydrophobic cavity in the Sfmbt MBT (IPR004092) repeat region.

Gene Ontology: PcG protein complex (GO:0031519); sequence-specific DNA binding (GO:0043565); negative regulation of DNA-templated transcription (GO:0045892)

Components:
- Sfmbt (Polycomb protein Sfmbt, UniProt Q9VK33), 1 copy
- phol (UniProt Q9VSZ3), 1 copy

Evidence: physical interaction evidence used in manual assertion (ECO:0000353); intact:EBI-3894182
References: PMID 28778878, PMID 24186981, PMID 16618800